# PARP9 (poly(ADP-ribose) polymerase family member 9)

Organism: Homo sapiens
Source: CollecTRI2
Regulator class: transcription cofactor
Content: signed links from curated resources and from text mining of abstracts (ExTRI2); counts in brackets are statements of an increase or a decrease

Activated targets (8):
- IFIT1B (interferon induced protein with tetratricopeptide repeats 1B): ExTRI2; PMID 31876388
- MMP9 (matrix metallopeptidase 9): ExTRI2 (2 up, 0 down); PMID 32473705
- ATM (ATM serine/threonine kinase): ExTRI2; PMID 21593342
- STAT1 (signal transducer and activator of transcription 1): ExTRI2; PMID 23487038
- CXCL10 (C-X-C motif chemokine ligand 10): ExTRI2 (2 up, 0 down); PMID 31876388
- IFIT1 (interferon induced protein with tetratricopeptide repeats 1): ExTRI2; PMID 31876388
- IL6 (interleukin 6): ExTRI2 (2 up, 0 down); PMID 32473705
- IRF2 (interferon regulatory factor 2): ExTRI2; PMID 23487038

Repressed targets (3):
- APRT (adenine phosphoribosyltransferase): ExTRI2; PMID 34494468
- IRF1 (interferon regulatory factor 1): ExTRI2 (0 up, 3 down); PMID 23487038, 24886089
- PARP14 (poly(ADP-ribose) polymerase family member 14): ExTRI2, GOA; PMID 27796300, 38182103

Targets with no sign in the literature, given a positive sign by the database's default rules (1):
- IL2 (interleukin 2): ExTRI2; PMID 30297333
